# Traf2 (TNF receptor-associated factor 2)

Organism: Mus musculus
Source: PhosphoSitePlus regulatory sites

Modified sites with a known effect (5):
- S11 phosphorylation: ASVTSPGsLELLQPG | process: cell differentiation, altered | PMID 34910106
- K21 ubiquitylation: LLQPGFSkTLLGTRL | function: protein degradation | PMID 11909853
- K31 ubiquitylation: LGTRLEAkYLCSACK | function: protein degradation; molecular association, regulation; phosphorylation | process: transcription, induced | protein binding: TAB2 (induced) | note: induces IKB phosphorylation | PMID 11909853; 19150425
- K38 ubiquitylation: KYLCSACkNILRRPF | domain zf-C3HC4 | function: protein degradation | PMID 11909853
- T117 phosphorylation: DGCTWKGtLKEYESC | function: molecular association, regulation; ubiquitination; phosphorylation | process: transcription, induced | protein binding: IKKA (induced); IKKB (induced) | note: induces IKB phosphorylation | PMID 19150425

Protein type: Autophagy; EC 6.3.2.-; Ligase; UBIQUITIN LIGASE; Ubiquitin conjugating system; Ubiquitin ligase
UniProt: P39429
